Reaction class: C8y-C8y:C6a+*-*+O1a:C8x+C8x-C8x+C8x
KEGG reaction class RC00115 (atom-type changes at the reaction centre, the different atoms and the matched atoms)

Substrate-product pairs
  4-Hydroxybenzoate / Hydroquinone
  3,4-Dihydroxybenzoate / Benzene-1,2,4-triol
  4-Aminobenzoate / 4-Hydroxyaniline
  6-Hydroxynicotinate / 2,5-Dihydroxypyridine
  Geranylhydroquinone / Geranyl-hydroxybenzoate

Reactions
  Oxygen + 6-Hydroxynicotinate + Reduced acceptor <=> 2,5-Dihydroxypyridine + CO2 + Acceptor + H2O (R00047)
  4-Hydroxybenzoate + Oxygen + NADH + H+ <=> Hydroquinone + CO2 + NAD+ + H2O (R01297)
  4-Hydroxybenzoate + Oxygen + NADPH + H+ <=> Hydroquinone + CO2 + NADP+ + H2O (R01299)
  3,4-Dihydroxybenzoate + Oxygen + NADH + H+ <=> Benzene-1,2,4-triol + CO2 + NAD+ + H2O (R01629)
  3,4-Dihydroxybenzoate + Oxygen + NADPH + H+ <=> Benzene-1,2,4-triol + CO2 + NADP+ + H2O (R01630)
  4-Aminobenzoate + Oxygen + NADH + H+ <=> 4-Hydroxyaniline + CO2 + NAD+ + H2O (R02561)
  4-Aminobenzoate + Oxygen + NADPH + H+ <=> 4-Hydroxyaniline + CO2 + NADP+ + H2O (R02562)
  6-Hydroxynicotinate + NADH + Oxygen + H+ <=> 2,5-Dihydroxypyridine + NAD+ + CO2 + H2O (R08764)
  Geranyl-hydroxybenzoate <=> Geranylhydroquinone (R09041)

Pathways
  Ubiquinone and other terpenoid-quinone biosynthesis (rn00130)
  Benzoate degradation (rn00362)
  Aminobenzoate degradation (rn00627)
  Nicotinate and nicotinamide metabolism (rn00760)
  Metabolic pathways (rn01100)
  Biosynthesis of secondary metabolites (rn01110)
  Microbial metabolism in diverse environments (rn01120)

Orthologs
  6-hydroxynicotinate 3-monooxygenase [EC:1.14.13.114] (K14974)
